# Epi (made or released through Th+Ddc+Dbh+Pnmt+Slc18a1+Slc18a2)
Organism: Mus musculus

Receptors in cell-cell communication lists:
- Adra1a (Alpha-1A adrenergic receptor): listed by NeuronChatDB; Neurotransmitter
- Adra1b (Alpha-1B adrenergic receptor): listed by NeuronChatDB; Neurotransmitter
- Adra1d (Alpha-1D adrenergic receptor): listed by NeuronChatDB; Neurotransmitter
- Adra2a (Alpha-2A adrenergic receptor): listed by NeuronChatDB; Neurotransmitter
- Adra2b (Alpha-2B adrenergic receptor): listed by NeuronChatDB; Neurotransmitter
- Adra2c (Alpha-2C adrenergic receptor): listed by NeuronChatDB; Neurotransmitter
- Adrb1 (Beta-1 adrenergic receptor): listed by NeuronChatDB; Neurotransmitter
- Adrb2 (Beta-2 adrenergic receptor): listed by NeuronChatDB; Neurotransmitter
- Adrb3 (Beta-3 adrenergic receptor): listed by NeuronChatDB; Neurotransmitter